Possible Homo sapiens genes, matched automatically to the figure's text: BAD, BID, FAS, FADD, TRADD, CYLD, LAP, GSDMD

Caption: Apoptosis is mediated by intrinsic and extrinsic pathways. a Intrinsic pathway; b Extrinsic pathway
Paper: Regulation of alveolar macrophage death in pulmonary fibrosis: a review. Ganghao Yang, et al. Apoptosis. 2023 Sep 14;28(11-12):NA. PMC10618387, F3
Pathway figure: Apoptosis is mediated by intrinsic and extrinsic pathways
